# Trhr (thyrotropin releasing hormone receptor)

Organism: Rattus norvegicus
Source: PhosphoSitePlus regulatory sites

Modified sites with a known effect (6):
- S355 phosphorylation: YSVALNYsVIKESDR | function: receptor internalization, altered | PMID 17989235; 20345371
- S360 phosphorylation: NYSVIKEsDRFSTEL | function: receptor internalization, altered | PMID 17989235; 20345371
- S364 phosphorylation: IKESDRFsTELDDIT | function: receptor internalization, altered | PMID 17989235; 20345371
- T365 phosphorylation: KESDRFStELDDITV | function: intracellular localization; receptor internalization, altered | PMID 11278484; 17329249; 17989235; 20345371
- T371 phosphorylation: STELDDItVTDTYVS | function: receptor internalization, altered | note: S383, T365, T371 are important for the receptor internalization | PMID 11278484
- S383 phosphorylation: YVSTTKVsFDDTCLA | function: receptor internalization, altered | note: S383, T365, T371 are important for the receptor internalization | PMID 11278484

Protein type: GPCR, family 1; Membrane protein, integral; Membrane protein, multi-pass; Receptor, GPCR
UniProt: Q01717
